Curated chemical-gene interactions, Comparative Toxicogenomics Database
Organism: Homo sapiens

Interactions in context:
- GSTM1 protein affects the chemical synthesis of the compound (PMID 22674470)

Compound: r-1,t-2,3,c-4-tetrahydroxy-1,2,3,4-tetrahydrophenanthrene (MeSH C502234)
